Inflammatory Mediator TAK1 Regulates Hair Follicle Morphogenesis and Anagen Induction Shown by Using Keratinocyte-Specific TAK1-Deficient Mice
Inflammatory Mediator TAK1 Regulates Hair Follicle Morphogenesis and Anagen Induction Shown by Using Keratinocyte-Specific TAK1-Deficient Mice. Koji Sayama, et al. PLoS One. 2010;5(6):e11275. PMC2890581, F7

In the development of primary hair placodes, TAK1 is involved in the Edar/NF-κB pathway. In secondary hair placodes, NF-κB (TAK1)-independent pathways regulate hair placode development.

Candidate Homo sapiens genes, from OCR of the figure and alias matching: EDAR, TRAF6, TAB2, EDARADD, CTNNB1
Candidate Mus musculus genes, from OCR of the figure and alias matching: Edar, Traf6, Tab2, Edaradd, Ctnnb1
